Pathway: atrazine degradation
Organism: Moorella thermoacetica (strain ATCC 39073 / JCM 9320)

Class: Xenobiotic degradation

Sub-pathway: biuret from cyanurate
Step 1 of 1: Cyanuric acid amidohydrolase, gene Moth_2120, UniProt Q2RGM7, EC 3.5.2.15
  cyanurate + H2O = 1-carboxybiuret + H(+) [RHEA:70363] PMID:19767460, PMID:28235873
  Regulation: Inhibited by barbituric acid.
  Evidence for the pathway: by sequence model
